Organism: Mus musculus
Source: miRTarBase
Content: experimentally tested microRNA to target interactions; genes are those of the organism named

Weak evidence from HITS-CLIP, PMID 19536157 (1):
- Tbx4 (T-box 4)

Weak evidence from HITS-CLIP, PMID 21258322 (12):
Arl16 Tmem101 Commd7 Siglecl2 Sspn Olig3 Atp2b1 Gmip Wdr25 Lars2 Wnk1 Dnajc1

Weak evidence from HITS-CLIP, PMID 23142080 (5):
- Tmod2 (tropomodulin 2)
- Ptchd4 (patched domain containing 4)
- Celsr2 (cadherin, EGF LAG seven-pass G-type receptor 2)
- Bnc2 (basonuclin zinc finger protein 2)
- Serpine1 (serine (or cysteine) peptidase inhibitor, clade E, member 1)

Weak evidence from HITS-CLIP, PMID 23597149 (1):
- Nab1 (Ngfi-A binding protein 1)

Weak evidence from HITS-CLIP, PMID 25083871 (23):
Slc15a2, Tube1, Mboat1, Cdh12, Wtap, Zkscan8, Gpr82, Zfp882, Ret, Ttpa, Inpp5d, Dennd4a, Rbm47, Fam114a1, Gng12, Strbp, Zfyve27, Tet2, Spry4, Ppp4r2, Nat8l, Cep68, Cd63

Weak evidence from HITS-CLIP, PMID 26203562 (1):
Zfhx3

microRNA: mmu-miR-875-3p
